Relations of Homo sapiens ZNF333 in Comparative Toxicogenomics Database, through Pathway Commons

ZNF333 is affected by Arsenic Trioxide [PMID 20458559]; Copper [PMID 20971185]; aristolochic acid A [PMID 33212167]; bisphenol A [PMID 31601247]; cyclosporin A [PMID 25562108]; doxorubicin [PMID 29803840]; leflunomide [PMID 28988120]; methotrexate [PMID 24449571]; methyl methanesulfonate [PMID 23649840]; paracetamol [PMID 29067470]; sunitinib [PMID 31533062]; urethane [PMID 28818685].